Organism: Polaromonas sp. (strain JS666 / ATCC BAA-500)

Member: Fructose-1,6-bisphosphatase class 1, gene fbp (Bpro_1586), UniProt Q12D67, EC 3.1.3.11
  beta-D-fructose 1,6-bisphosphate + H2O = beta-D-fructose 6-phosphate + phosphate [RHEA:11064]
  Cofactors: Mg(2+)
  Location: Cytoplasm
  Evidence for the pathway: by sequence model

Pathway: gluconeogenesis (carbohydrate biosynthesis) in Polaromonas sp. (strain JS666 / ATCC BAA-500).
